Organism: Mus musculus

Receptors in cell-cell communication lists:
Fgfr1 (Fibroblast growth factor receptor 1): listed by Cain 2020, CellTalkDB, Ding 2016, LIANA mouse consensus, NicheNet v1, OmniPath ligrecextra, Skelly 2018; PMID 23403721, 16597617
Fgfr2 (Fibroblast growth factor receptor 2): listed by Cain 2020, CellTalkDB, Ding 2016, LIANA mouse consensus, NicheNet v1, Skelly 2018; PMID 16597617
Fgfr3 (Fibroblast growth factor receptor 3): listed by Cain 2020, CellTalkDB, Ding 2016, NicheNet v1, Skelly 2018; PMID 16597617
Fgfr4 (Fibroblast growth factor receptor 4): listed by Cain 2020, CellTalkDB, NicheNet v1, Skelly 2018; PMID 16597617
A0A0J9YUX1: listed by OmniPath ligrecextra; PMID 16597617
A0A0R4IZY3: listed by OmniPath ligrecextra; PMID 16597617
E9QK53: listed by OmniPath ligrecextra; PMID 16597617

Ligand: Fgf12
Protein name: Fibroblast growth factor 12